Organism: Xanthomonas oryzae pv. oryzae (strain KACC10331 / KXO85)

Sub-pathway: L-serine from 3-phospho-D-glycerate
Step 2 of 3: Phosphoserine aminotransferase, gene serC (XOO2388), UniProt Q5H079, EC 2.6.1.52
  O-phospho-L-serine + 2-oxoglutarate = 3-phosphooxypyruvate + L-glutamate [RHEA:14329]
  4-(phosphooxy)-L-threonine + 2-oxoglutarate = (R)-3-hydroxy-2-oxo-4-phosphooxybutanoate + L-glutamate [RHEA:16573]
  Cofactors: pyridoxal 5'-phosphate
  Location: Cytoplasm
  Evidence for the pathway: by sequence model

Pathway: L-serine biosynthesis (amino-acid biosynthesis) in Xanthomonas oryzae pv. oryzae (strain KACC10331 / KXO85).
